# Delta24-sterol reductase
EC 1.3.1.72
Class: Oxidoreductases > Acting on the CH-CH group of donors > With NAD+ or NADP+ as acceptor
Systematic name: sterol:NADP+ Delta24-oxidoreductase
Also called: lanosterol Delta24-reductase

Reaction
- 5alpha-cholest-7-en-3beta-ol + NADP+ = 5alpha-cholesta-7,24-dien-3beta-ol + NADPH + H+

Reactions in KEGG
- Cholesterol + NADP+ <=> Desmosterol + H+ + NADPH (R01457)
- Lanosterol + NADPH + H+ <=> 24,25-Dihydrolanosterol + NADP+ (R03689)
- Zymosterol + NADPH + H+ <=> 5alpha-Cholest-8-en-3beta-ol + NADP+ (R07498)
- 14-Demethyllanosterol + NADPH + H+ <=> 4,4-Dimethyl-5alpha-cholesta-8-en-3beta-ol + NADP+ (R07499)
- 7-Dehydrodesmosterol + NADPH + H+ <=> 7-Dehydrocholesterol + NADP+ (R07507)
- Lathosterol + NADP+ <=> 5alpha-Cholesta-7,24-dien-3beta-ol + NADPH + H+ (R05703)

Substrates
- 5alpha-cholest-7-en-3beta-ol; NADP+

Products
- 5alpha-cholesta-7,24-dien-3beta-ol; NADPH; H+

Pathways
- Steroid biosynthesis (map00100)
- Metabolic pathways (map01100)
- Biosynthesis of secondary metabolites (map01110)

Comment
- Acts on a range of steroids with a 24(25)-double bond, including lanosterol, desmosterol and zymosterol.

Orthologs
- Delta24-sterol reductase (DHCR24, DWF1, K09828): human DHCR24; Arabidopsis DWF1

History
- EC 1.3.1.72 created 2001

References
- Bae SH and Paik YK. Cholesterol biosynthesis from lanosterol: development of a novel assay method and characterization of rat liver microsomal lanosterol delta 24-reductase. Biochem J 326 ( Pt 2):609-16 (1997) PMID:9291139
